Relations between molecules in a Homo sapiens pathway from INOH.
The pairs below are inferred automatically from reactions and complexes. Any citations are for those, not for the pair itself. Where INOH names a whole class, such as kinases, every member is listed, tested or not.

1-phosphatidyl-1D-myo-inositol 3,4,5-trisphosphate affects AKT1, AKT2, AKT3 [PMID 13678960, 17373657, 17988211]; PDPK1 [PMID 17373657, 17988211, 18226095].
PDPK1 changes the state of AKT1 [PMID 7637810, 8524413, 8617294, 8978681, 9065430, 9094314 and 1405 more]; AKT2 [PMID 7637810, 8524413, 8978681, 9065430, 9094314, 9109420 and 33 more]; AKT3 [PMID 7637810, 9512493, 9736715, 10208883, 11406365, 12167717 and 22 more].
PDPK1 controls phosphorylation of AKT1 [PMID 7637810, 8524413, 8617294, 8978681, 9065430, 9094314 and 1399 more]; AKT2 [PMID 8524413, 8978681, 9065430, 9094314, 9109420, 9228007 and 27 more]; AKT3 [PMID 9512493, 10208883, 11406365, 12169433, 15456405, 15734146 and 16 more].
1-phosphatidyl-1D-myo-inositol 3,4,5-trisphosphate is consumed under control of PIK3CA, PIK3CB, PIK3CD [PMID 15653324, 15734146, 16307172, 17373657, 17641274, 18226095 and 1 more]; PTEN [PMID 9593664, 15653324, 15734146, 16307172, 17373657, 17641274 and 2 more].
1-phosphatidyl-1D-myo-inositol 3,4,5-trisphosphate is used to produce 1-phosphatidyl-1D-myo-inositol 4,5-bisphosphate [PMID 15653324, 15734146, 16307172, 16899554, 17364197, 17373657 and 6 more].
Each of PIK3CA, PIK3CB, PIK3CD controls production of 1-phosphatidyl-1D-myo-inositol 4,5-bisphosphate [PMID 15653324, 15734146, 16307172, 17373657, 17641274, 18226095 and 1 more].
PTEN controls production of 1-phosphatidyl-1D-myo-inositol 4,5-bisphosphate [PMID 9593664, 15653324, 15734146, 16307172, 17373657, 17641274 and 2 more].

Genes (8): AKT1, AKT2, AKT3, PDPK1, PIK3CA, PIK3CB, PIK3CD, PTEN
Small molecules (2): 1-phosphatidyl-1D-myo-inositol 3,4,5-trisphosphate; 1-phosphatidyl-1D-myo-inositol 4,5-bisphosphate

Pathway: AKT(PKB) activation signaling ( Insulin receptor signaling )